# NADH:ubiquinone oxidoreductase
KEGG reaction R02166

## Equation
Ubiquinol + Acceptor <=> Ubiquinone + Reduced acceptor

## Orthologs
  NADH dehydrogenase (K00329)
  NADH-quinone oxidoreductase subunit A (nuoA, K00330): E. coli nuoA
  NADH-quinone oxidoreductase subunit B (nuoB, K00331): E. coli nuoB
  NADH-quinone oxidoreductase subunit C (nuoC, K00332)
  NADH-quinone oxidoreductase subunit D (nuoD, K00333)
  NADH-quinone oxidoreductase subunit E (nuoE, K00334): E. coli nuoE
  NADH-quinone oxidoreductase subunit F (nuoF, K00335): E. coli nuoF
  NADH-quinone oxidoreductase subunit G (nuoG, K00336): E. coli nuoG
  NADH-quinone oxidoreductase subunit H (nuoH, K00337): E. coli nuoH
  NADH-quinone oxidoreductase subunit I (nuoI, K00338): E. coli nuoI
  NADH-quinone oxidoreductase subunit J (nuoJ, K00339): E. coli nuoJ
  NADH-quinone oxidoreductase subunit K (nuoK, K00340): E. coli nuoK
  NADH-quinone oxidoreductase subunit L (nuoL, K00341): E. coli nuoL
  NADH-quinone oxidoreductase subunit M (nuoM, K00342): E. coli nuoM
  NADH-quinone oxidoreductase subunit N (nuoN, K00343): E. coli nuoN
  NADH-ubiquinone oxidoreductase chain 1 (ND1, K03878): human MT-ND1; Arabidopsis AT2G07785, nad1
  NADH-ubiquinone oxidoreductase chain 2 (ND2, K03879): human MT-ND2; Arabidopsis AT2G07689, nad2
  NADH-ubiquinone oxidoreductase chain 3 (ND3, K03880): human MT-ND3; Arabidopsis AT2G07751, nad3
  NADH-ubiquinone oxidoreductase chain 4 (ND4, K03881): human MT-ND4; Arabidopsis nad4
  NADH-ubiquinone oxidoreductase chain 4L (ND4L, K03882): human MT-ND4L; Arabidopsis nad4L
  NADH-ubiquinone oxidoreductase chain 5 (ND5, K03883): human MT-ND5; Arabidopsis nad5
  NADH-ubiquinone oxidoreductase chain 6 (ND6, K03884): human MT-ND6; Arabidopsis nad6

## Comment
  electron transport complex I
  a part of multi-step reaction (see R02163, R00281+R02166)
  Reactant pair
  C00390_C00399 main
